Equation: 6-amino-6-deoxyfutalosine + H2O + H(+) = futalosine + NH4(+)
Participants:
- 6-amino-6-deoxyfutalosine [aminodeoxyfutalosinate]: CHEBI:64286; formula C19H18N5O6, charge -1; SMILES Nc1ncnc2c1ncn2[C@@H]1O[C@H](CCC(=O)c2cccc(C(=O)[O-])c2)[C@@H](O)[C@H]1O
- H2O [water]: CHEBI:15377; formula H2O, charge 0; SMILES O
- H(+) [hydron]: CHEBI:15378; formula H, charge 1; SMILES [H+]
- futalosine [futalosinate]: CHEBI:58863; formula C19H17N4O7, charge -1; SMILES O=C([O-])c1cccc(C(=O)CC[C@H]2O[C@@H](n3cnc4c(=O)[nH]cnc43)[C@H](O)[C@@H]2O)c1
- NH4(+) [ammonium]: CHEBI:28938; formula H4N, charge 1; SMILES [NH4+]
Reaction SMILES (left to right): NC1=NC=NC2=C1/N=C\N2[C@@H]1O[C@H](CCC(=O)C2=CC=CC(C(=O)[O-])=C2)[C@@H](O)[C@H]1O.[H]O[H].[H+]>>O=C([O-])C1=CC(C(=O)CC[C@H]2O[C@@H](N3/C=N\C4=C3N=CNC4=O)[C@H](O)[C@@H]2O)=CC=C1.[H][N+]([H])([H])[H]
Status: approved, chemically balanced.

Enzymes curated in Swiss-Prot (5 proteins, 5 organisms):
- Acidothermus cellulolyticus (strain ATCC 43068 / DSM 8971 / 11B): Acel_0264 (A0LRH8; experimental; PMID:21098241, PMID:23972005)
- Deinococcus radiodurans (strain ATCC 13939 / DSM 20539 / JCM 16871 / CCUG 27074 / LMG 4051 / NBRC 15346 / NCIMB 9279 / VKM B-1422 / R1): DR_0824 (Q9RW45; experimental; PMID:23972005)
- Nitratiruptor sp. (strain SB155-2): NIS_0429 (A6Q234; experimental; PMID:23972005)
- Streptomyces avermitilis (strain ATCC 31267 / DSM 46492 / JCM 5070 / NBRC 14893 / NCIMB 12804 / NRRL 8165 / MA-4680): add2 (Q82K09; experimental; PMID:23972005)
- Streptomyces coelicolor (strain ATCC BAA-471 / A3(2) / M145): SCO5662 (O86737; experimental; PMID:24083939)

Literature: PMID:24083939, PMID:23972005, PMID:21098241

Enzyme classification: EC 3.5.4.40, aminodeoxyfutalosine deaminase
Cross-references: MetaCyc RXN-14910; KEGG R10695
Rhea entry RHEA:40075.
